SBML model, repository soli/trap-spaces-as-siphons: RA_apoptosis_executable_module_BCC (part 2 of 2)

- actived_H__2__O__2_simple_molecule: symbol sa1046; levels 0-1
- BCL2L11_rna: symbol sa687; levels 0-1; refseq NM_001204106; hgnc 994; hgnc BCL2L11; GeneID 10018; Ensembl ENSG00000153094; UniProt O43521 BCL2L11
- TRAF3IP2_empty: symbol sa1351; levels 0-1; Ensembl ENSG00000056972; UniProt O43734 TRAF3IP2; hgnc 1343; refseq NM_001164281; GeneID 10758; hgnc TRAF3IP2
- ARHGEF2: symbol sa390; levels 0-1; fixed; UniProt Q92974 ARHGEF2; hgnc ARHGEF2; Ensembl ENSG00000116584; GeneID 9181; refseq NM_004723; hgnc 682
- TRAF6: symbol sa72; levels 0-1; fixed; GeneID 7189; Ensembl ENSG00000175104; UniProt Q9Y4K3 TRAF6; hgnc 12036; refseq NM_145803; hgnc TRAF6
- TP53_phosphorylated_Cytoplasm: symbol sa695; levels 0-1; Ensembl ENSG00000141510; hgnc 11998; hgnc TP53; GeneID 7157; UniProt P04637 TP53; refseq NM_000546
- JAK1: symbol sa1707; levels 0-1; hgnc JAK1; hgnc 6190; GeneID 3716; Ensembl ENSG00000162434; UniProt P23458 JAK1; refseq NM_002227
- cGAS_rna: symbol sa1133; levels 0-1; fixed; Ensembl ENSG00000164430; hgnc 21367; GeneID 115004; UniProt Q8N884 CGAS; hgnc CGAS; refseq NM_138441
- CAMK2A: symbol sa1402; levels 0-1; hgnc 1460; hgnc CAMK2A; UniProt Q9UQM7 CAMK2A; refseq NM_015981; GeneID 815; Ensembl ENSG00000070808
- OSCAR: symbol sa1792; levels 0-1; fixed; hgnc 29960; refseq NM_133169; hgnc OSCAR; GeneID 126014; Ensembl ENSG00000170909; UniProt Q8IYS5 OSCAR
- PIK3R5_phosphorylated: symbol sa311; levels 0-1; hgnc 30035; refseq NM_014308; Ensembl ENSG00000141506; UniProt Q8WYR1 PIK3R5; GeneID 23533; hgnc PIK3R5
- BID: symbol sa1443; levels 0-1; hgnc BID; GeneID 637; refseq NM_197966; UniProt P55957 BID; Ensembl ENSG00000015475; hgnc 1050
- NFKBIA_phosphorylated: symbol sa1464; levels 0-1; hgnc 7797; refseq NM_020529; Ensembl ENSG00000100906; UniProt P25963 NFKBIA; GeneID 4792; hgnc NFKBIA
- TNFRSF10A_rna: symbol sa704; levels 0-1; hgnc TNFRSF10A; UniProt O00220 TNFRSF10A; GeneID 8797; Ensembl ENSG00000104689; hgnc 11904; refseq NM_003844
- FOXO1_phosphorylated: symbol sa685; levels 0-1; hgnc 3819; Ensembl ENSG00000150907; refseq NM_002015; GeneID 2308; hgnc FOXO1; UniProt Q12778 FOXO1
- GAB1: symbol sa308; levels 0-1; fixed; hgnc 4066; UniProt Q13480 GAB1; Ensembl ENSG00000109458; GeneID 2549; hgnc GAB1; refseq NM_002039
- PTPN11_phosphorylated: symbol sa305; levels 0-1; hgnc 9644; hgnc PTPN11; GeneID 5781; UniProt Q06124 PTPN11; Ensembl ENSG00000179295; refseq NM_001330437
- ZC3H12A: symbol sa1140; levels 0-1; refseq NM_025079; GeneID 80149; Ensembl ENSG00000163874; hgnc 26259; UniProt Q5D1E8 ZC3H12A; hgnc ZC3H12A
- LTBP1: symbol sa936; levels 0-1; refseq NM_206943; hgnc LTBP1; GeneID 4052; UniProt Q14766 LTBP1; hgnc 6714; Ensembl ENSG00000049323
- PDGFA: symbol sa973; levels 0-1; fixed; hgnc 8799; UniProt P04085 PDGFA; Ensembl ENSG00000197461; GeneID 5154; refseq NM_002607; hgnc PDGFA
- MAP3K14_phosphorylated: symbol sa197; levels 0-1; GeneID 9020; hgnc 6853; UniProt Q99558 MAP3K14; hgnc MAP3K14; Ensembl ENSG00000006062; refseq NM_003954

Logical rules
- NCF/CYBB/CYBA_complex: level 1 if sa368 = 1 or sa1043 = 1; otherwise 0
   inputs: RAC1,2 (activates), Ca^_2+_ion (activates)
   Reference hsa04670+653361
- DOCK2/CRKL_complex: level 1 if (csa49 = 1 or sa308 = 1) and sa819 = 1; otherwise 0
   inputs: CRKL (activates), EGF/EGFR_complex (activates), GAB1 (activates)
   Reference hsa04666+1794 Reference hsa04012+1398
- TGFB1/TGFBR1_complex: level 1 if sa746 = 1; otherwise 0
   inputs: TGFB1 (activates)
- TICAM1/TICAM2_complex: level 1 if csa44 = 1; otherwise 0
   inputs: LY96/TLR2,4_complex (activates)
   Reference hsa04064+353376 Reference hsa04064+148022
- LBP/CD14_complex: level 1 if sa978 = 1; otherwise 0
   inputs: LBP (activates)
   Reference hsa04620+3929
- LY96/TLR2,4_complex: level 1 if sa979 = 1 and csa43 = 1; otherwise 0
   inputs: LY96 (activates), LBP/CD14_complex (activates)
   Reference hsa04620+23643
- IRAK1/IRAK4_complex: level 1 if csa1 = 1; otherwise 0
   inputs: TIRAP/MYD88_complex (activates)
- IKK_complex: level 1 if (csa5 = 1 or sa197 = 1 or sa313 = 1 or sa112 = 1 or sa1400 = 1 or sa1451 = 1) and sa1352 = 0; otherwise 0
   inputs: TAB1/TAB2/TAK1_complex (activates), MAP3K14_phosphorylated (activates), AKT2_phosphorylated (activates), MAP4K4_phosphorylated (activates), PRRT2 (activates), MAP3K7_phosphorylated (activates), TRAF3IP2_phosphorylated (inhibits)
   PMID 18452992
   Reference hsa04010+1147 Reference hsa04064+9020 Reference hsa04062+10000
- EGF/EGFR_complex: level 1 if sa993 = 1; otherwise 0
   inputs: EGF (activates)
   Reference hsa04010+1950
- FRIZZLED/LRP1,5,6/WNT_complex: level 1 if sa1800 = 0; otherwise 0
   inputs: SFRP5 (inhibits)
- TAB1/TAB2/TAK1_complex: level 1 if csa10 = 1 or sa1467 = 1 or csa99 = 1 or sa1361 = 1; otherwise 0
   inputs: RIPK1/TRAF6_complex (activates), MAP4K1 (activates), TRAF2/TRAF5_complex (activates), TRAF6_phosphorylated (activates)
   PMID 18452992
   The network was generated through the use of IPA (QIAGEN Inc., https://www.qiagenbioinformatics.com/products/ingenuity-pathway-analysis). Reference hsa04064+8737 Reference hsa04064+7189 Reference hsa04668+7186
- PDGFA/PDGFRA_complex: level 1 if sa973 = 1; otherwise 0
   inputs: PDGFA (activates)
   Reference hsa04010+5154
- NFKB/N_complex: level 1 if csa79 = 1; otherwise 0
   inputs: NFKB_complex (activates)
   Reference hsa04602+4792 Reference hsa04064+4790
- FYN/CD3E_complex: level 1 if sa781 = 1 and sa780 = 1; otherwise 0
   inputs: FYN (activates), SH2D1A (activates)
   Reference hsa04660+2534
- NFKB_complex: level 1 if csa77 = 1 and csa16 = 1 and sa1716 = 0; otherwise 0
   inputs: IKBA/NFKB1/RELA_complex (activates), IKK_complex (activates), COMMD1 (inhibits)
   Reference hsa04602+4792 Reference hsa04064+4790
- IL6/IL6ST_complex: level 1 if sa1242 = 1; otherwise 0
   inputs: IL6 (activates)
- IL6/IL6R_complex: level 1 if sa1242 = 1; otherwise 0
   inputs: IL6 (activates)
- IL1A/IL1R1_complex: level 1 if sa981 = 1; otherwise 0
   inputs: IL1A (activates)
- IL17/IL17R_complex: level 1 if sa1329 = 1; otherwise 0
   inputs: IL17A (activates)
   Reference hsa04657+5970
- SHP2/GRB2_complex: level 1 if sa305 = 1 and sa306 = 1; otherwise 0
   inputs: PTPN11_phosphorylated (activates), GRB2 (activates)
- KLRK1/HCST/MICB_complex: level 1 if sa970 = 1; otherwise 0
   inputs: HCST (activates)
- CXCR6/ARRB1_complex: level 1 if sa1674 = 1; otherwise 0
   inputs: CXCL16 (activates)
- IFNA1/IFNB1/IFNAR1/IFNAR2_complex: level 1 if sa1729 = 1; otherwise 0
   inputs: IFNA1/IFNB1 (activates)
- IGF1/IGF1R_complex: level 1 if sa1025 = 1; otherwise 0
   inputs: IGF1 (activates)
   Reference hsa05200+3479
- FN1/ITGAV_complex: level 1 if sa989 = 1; otherwise 0
   inputs: FN1 (activates)
   Reference hsa04810+2335
- TBK1/IKBKE_complex: level 1 if sa80 = 1; otherwise 0
   inputs: TRAF3 (activates)
   PMID 18452992
   Reference hsa04620+7187 Reference hsa04620+9641 Reference hsa04620+29110
- RIPK1/TRAF6_complex: level 1 if sa71 = 1 and sa72 = 1 and csa87 = 1; otherwise 0
   inputs: RIPK1 (activates), TRAF6 (activates), TICAM1/TICAM2_complex (activates)
   PMID 18452992
   Reference hsa04064+8737 Reference hsa04064+7189
- IL18R/IL18_complex: level 1 if sa1311 = 1; otherwise 0
   inputs: IL18 (activates)
- TRAF2/TRAF5_complex: level 1 if sa1682 = 1; otherwise 0
   inputs: TRADD_phosphorylated (activates)
   Reference hsa04668+8717
- TIRAP/MYD88_complex: level 1 if csa44 = 1 or (sa741 = 1 or csa45 = 1 or csa70 = 1) and sa740 = 1; otherwise 0
   inputs: LY96/TLR2,4_complex (activates), MYD88 (activates), TLR5 (activates), IL1A/IL1R1_complex (activates), IL1B/IL1R1_complex (activates)
   PMID 18452992
   Reference hsa04620+4615 Ingenuity pathway analysis
- WNT/FRIZZLED_complex: level 1 if sa1332 = 1; otherwise 0
   inputs: WNT5A (activates)
- FGF1/FGFR1_complex: level 1 if sa963 = 1; otherwise 0
   inputs: FGF1 (activates)
   Reference hsa04010+2246
- CXCR4/CXCL12_complex: level 1 if sa1103 = 1; otherwise 0
   inputs: CXCL12 (activates)
- RANK/RANKL_complex: level 1 if sa1694 = 1; otherwise 0
   inputs: RANK (activates)
- CD72/PTPN6_complex: level 1 if sa1108 = 1; otherwise 0
   inputs: PTPN6 (activates)
   Reference hsa04662+971
- TNF/TNFRSF1A,B_complex: level 1 if sa297 = 1; otherwise 0
   inputs: TNF (activates)
   Reference hsa04010+7124
- TYK2_phosphorylated: level 1 if csa102 = 1; otherwise 0
   inputs: IFNA1/IFNB1/IFNAR1/IFNAR2_complex (activates)
- SYK: level 1 if sa1794 = 1; otherwise 0
   inputs: ITAM (activates)
- LCP2: level 1 if sa729 = 1 and sa305 = 0; otherwise 0
   inputs: LCP2_phosphorylated (activates), PTPN11_phosphorylated (inhibits)
   Reference hsa04650+3937
- IFNB1_rna: level 1 if sa1529 = 1 and sa183 = 0; otherwise 0
   inputs: IRF7_phosphorylated (activates), NRF1 (inhibits)
- CSK: level 1 if csa32 = 1 or csa47 = 1; otherwise 0
   inputs: ICAM/ITGB2/ITGAL_complex (activates), FN1/ITGAV_complex (activates)
   Reference hsa04810+1445
- FYN: level 1 if csa38 = 1 and csa52 = 1; otherwise 0
   inputs: FYN/CD3E_complex (activates), PVRL1,3/PTPRC_complex (activates)
   Reference hsa04660+2534
- SOCS3: level 1 if sa1710 = 1; otherwise 0
   inputs: SOCS3_rna (activates)
- GAB2_phosphorylated: level 1 if csa38 = 1 or sa306 = 1; otherwise 0
   inputs: FYN/CD3E_complex (activates), GRB2 (activates)
   Reference hsa05220+9846
- BAX_rna: level 1 if sa1366 = 1 and sa1370 = 1; otherwise 0
   inputs: TP53_phosphorylated_Nucleus (activates), TP73_phosphorylated (activates)
   Reference hsa04115+7157
- TNFAIP3_rna: level 1 if csa80 = 1; otherwise 0
   inputs: NFKB/N_complex (activates)
- MAP3K7_phosphorylated: level 1 if sa1402 = 1; otherwise 0
   inputs: CAMK2A (activates)
   Reference hsa04010+6885 The network was generated through the use of IPA (QIAGEN Inc., https://www.qiagenbioinformatics.com/products/ingenuity-pathway-analysis). Reference hsa04010+6885
- MAP4K1: level 1 if csa51 = 1; otherwise 0
   inputs: TGFB1/TGFBR1_complex (activates)
   The network was generated through the use of IPA (QIAGEN Inc., https://www.qiagenbioinformatics.com/products/ingenuity-pathway-analysis).
- STAT3_phosphorylated: level 1 if (sa1707 = 1 or sa1734 = 1 or sa313 = 1) and sa1140 = 0; otherwise 0
   inputs: ZC3H12A (inhibits), JAK1 (activates), TYK2_phosphorylated (activates), AKT2_phosphorylated (activates)
   PMID 11673558, PMID 22132693
- Apoptosis_phenotype: level 1 if sa704 = 1 or sa95 = 1 or sa705 = 1 or sa687 = 1 or sa701 = 1 or sa1436 = 1 or sa689 = 1 or sa1684 = 1 or sa697 = 1; otherwise 0
   inputs: TNFRSF10A_rna (activates), CASP8 (activates), TNFRSF10B_rna (activates), BCL2L11_rna (activates), PMAIP1_rna (activates), CASP3_phosphorylated (activates), FASL_rna (activates), FLIP_rna (activates), BAX_rna (activates)
- RHOA: level 1 if (sa711 = 1 or sa712 = 1 or sa725 = 1 or sa891 = 1 or sa390 = 1) and sa1005 = 0; otherwise 0
   inputs: ARHGDIB (activates), ARHGEF1 (activates), VAV1,2_phosphorylated (activates), PRKCH (activates), ARHGAP35_phosphorylated (inhibits), ARHGEF2 (activates)
   Reference hsa04062+387
- TNFRSF10B_rna: level 1 if sa1366 = 1; otherwise 0
   inputs: TP53_phosphorylated_Nucleus (activates)
   Reference hsa04115+7157
- MDM2: level 1 if sa1008 = 1; otherwise 0
   inputs: MDM2_rna (activates)
- SOCS3_rna: level 1 if sa1279 = 1; otherwise 0
   inputs: STAT3_phosphorylated (activates)
- AKT2_rna: level 1 if sa1388 = 0; otherwise 0
   inputs: MIR650_rna (inhibits)
- VAV1,2_phosphorylated: level 1 if (sa729 = 1 or csa32 = 1 or sa731 = 1) and sa727 = 1; otherwise 0
   inputs: VAV1,2 (activates), LCP2_phosphorylated (activates), ICAM/ITGB2/ITGAL_complex (activates), CD19 (activates)
   Reference hsa04670+10451 Reference hsa04662+930 Reference hsa04650+3937
- NRAS: level 1 if sa328 = 1 or sa898 = 1 or sa1020 = 1 or sa1317 = 1; otherwise 0
   inputs: SOS1 (activates), RASGRP3 (activates), GNAI3 (activates), SRC_phosphorylated (activates)
   Reference hsa04010+3265
- LCK: level 1 if sa734 = 1 and csa52 = 0; otherwise 0
   inputs: LCK_phosphorylated (activates), PVRL1,3/PTPRC_complex (inhibits)
   Reference hsa04660+3932
- PTK2B_phosphorylated: level 1 if sa824 = 1 or csa32 = 1; otherwise 0
   inputs: CSK (activates), ICAM/ITGB2/ITGAL_complex (activates)
   Reference hsa04650+2185
- TGFB1: level 1 if sa936 = 0 and sa875 = 0; otherwise 0
   inputs: LTBP1 (inhibits), LEFTY2 (inhibits)
   Reference hsa04010+7040
- CASP9: level 1 if sa1445 = 1; otherwise 0
   inputs: BAX (activates)
- CASP3_phosphorylated: level 1 if sa95 = 1 or sa1447 = 1; otherwise 0
   inputs: CASP8 (activates), CASP9 (activates)
   Reference hsa04370+842
- VAV1,2: level 1 if sa725 = 1 and sa1027 = 1 and csa64 = 0; otherwise 0
   inputs: VAV1,2_phosphorylated (activates), CD72/PTPN6_complex (inhibits), TXK (activates)
   Reference hsa04670+7294 Reference hsa04650+7409
- FADD: level 1 if csa1 = 1 or sa315 = 1 or csa76 = 1 or csa99 = 1; otherwise 0
   inputs: TIRAP/MYD88_complex (activates), CASP8AP2 (activates), FAS/FASL_complex (activates), TRAF2/TRAF5_complex (activates)
   Reference hsa04620+8772 Reference hsa04668+8772
- FOXO3: level 1 if sa313 = 0; otherwise 0
   inputs: AKT2_phosphorylated (inhibits)
   Reference hsa04062+2309
- TRAF6_phosphorylated: level 1 if (sa1352 = 1 or csa81 = 1 or csa100 = 1) and sa72 = 1; otherwise 0
   inputs: TRAF6 (activates), TRAF3IP2_phosphorylated (activates), IRAK1/IRAK4_complex (activates), RANK/RANKL_complex (activates)
   Reference hsa04010+3654 Reference hsa04620+7189
- IRF7_phosphorylated: level 1 if csa11 = 1; otherwise 0
   inputs: TBK1/IKBKE_complex (activates)
   Reference hsa04620+3665
- AKT2: level 1 if sa1386 = 1; otherwise 0
   inputs: AKT2_rna (activates)
- ZAP70_phosphorylated: level 1 if sa737 = 1 and sa733 = 1; otherwise 0
   inputs: ZAP70 (activates), TYROBP_phosphorylated (activates)
   Reference hsa04650+7305
- PI3,4,5-P__3_simple_molecule: level 1 if sa953 = 1 and sa311 = 1 and sa1534 = 0; otherwise 0
   inputs: PI4,5-P__2_simple_molecule (activates), PIK3R5_phosphorylated (activates), PTEN (inhibits)
   Reference hsa04662+118788 Reference hsa04151+5728
- FASL_rna: level 1 if sa685 = 1; otherwise 0
   inputs: FOXO1_phosphorylated (activates)
- IFNA1/IFNB1: level 1 if sa1099 = 1; otherwise 0
   inputs: IFNB1_rna (activates)
- MDM2_phosphorylated: level 1 if (sa695 = 1 or sa313 = 1) and sa1009 = 1; otherwise 0
   inputs: MDM2 (activates), TP53_phosphorylated_Cytoplasm (activates), AKT2_phosphorylated (activates)
   Reference hsa05200+4193
- LCP2_phosphorylated: level 1 if sa874 = 1 and sa735 = 1; otherwise 0
   inputs: LCP2 (activates), ZAP70_phosphorylated (activates)
   Reference hsa04660+3937
- PMAIP1_rna: level 1 if sa1366 = 1; otherwise 0
   inputs: TP53_phosphorylated_Nucleus (activates)
- TRAF2: level 1 if csa45 = 1; otherwise 0
   inputs: IL1A/IL1R1_complex (activates)
   Reference hsa04010+7186
- ILK: level 1 if sa954 = 1; otherwise 0
   inputs: PI3,4,5-P__3_simple_molecule (activates)
   Reference hsa04510+3611
- MDM2_rna: level 1 if sa1366 = 1; otherwise 0
   inputs: TP53_phosphorylated_Nucleus (activates)
   Reference hsa04115+7157
- TICAM2: level 1 if csa44 = 1; otherwise 0
   inputs: LY96/TLR2,4_complex (activates)
   Reference hsa04620+353376
- SRC_phosphorylated: level 1 if csa69 = 1; otherwise 0
   inputs: IL18R/IL18_complex (activates)
- TICAM1: level 1 if sa1505 = 1 and sa192 = 0; otherwise 0
   inputs: SARM1 (inhibits), TICAM2 (activates)
   PMID 18452992
   Reference hsa04620+353376
- GRB2: level 1 if sa777 = 1 or csa49 = 1 or csa39 = 1 or csa38 = 1 or csa91 = 1 or sa922 = 1 or csa55 = 1; otherwise 0
   inputs: SHC2_phosphorylated (activates), EGF/EGFR_complex (activates), FGF1/FGFR1_complex (activates), FYN/CD3E_complex (activates), KLRK1/HCST/MICB_complex (activates), CD28 (activates), IGF1/IGF1R_complex (activates)
   Reference hsa04012+2885
- BAX: level 1 if sa1443 = 1; otherwise 0
   inputs: BID (activates)
- PRRT2: level 1 if sa1397 = 1; otherwise 0
   inputs: ca2+_ion (activates)
- CASP8: level 1 if sa94 = 1; otherwise 0
   inputs: FADD (activates)
   Reference hsa04620+8772
- TRAF3IP2_phosphorylated: level 1 if sa1351 = 1 and csa71 = 1; otherwise 0
   inputs: TRAF3IP2_empty (activates), IL17/IL17R_complex (activates)
   PMID 17035243
   Reference hsa04657+5970
- TRADD_phosphorylated: level 1 if csa50 = 1; otherwise 0
   inputs: TNF/TNFRSF1A,B_complex (activates)
   Reference hsa04668+8717
- SHC2_phosphorylated: level 1 if csa42 = 1 or csa49 = 1 or sa735 = 1 or sa824 = 1 or csa38 = 1; otherwise 0
   inputs: PDGFA/PDGFRA_complex (activates), EGF/EGFR_complex (activates), ZAP70_phosphorylated (activates), CSK (activates), FYN/CD3E_complex (activates)
   Reference hsa04012+25759
- GNAI3: level 1 if csa54 = 1 or csa63 = 1; otherwise 0
   inputs: CXCR6/ARRB1_complex (activates), CXCR4/CXCL12_complex (activates)
   Reference hsa04510+2889
- ca2+_ion: level 1 if sa1364 = 1 or sa1361 = 1 or sa1798 = 1; otherwise 0
   inputs: DVL1_phosphorylated (activates), TRAF6_phosphorylated (activates), PLCG1 (activates)
- TRAF3: level 1 if sa68 = 1; otherwise 0
   inputs: TICAM1 (activates)
   PMID 18452992
   Reference hsa04620+148022 Reference hsa04620+7187
- ITAM: level 1 if sa1792 = 1; otherwise 0
   inputs: OSCAR (activates)
- ZAP70: level 1 if sa735 = 1 and csa64 = 0; otherwise 0
   inputs: ZAP70_phosphorylated (activates), CD72/PTPN6_complex (inhibits)
   Reference hsa04660+7535
- TYROBP_phosphorylated: level 1 if sa734 = 1; otherwise 0
   inputs: LCK_phosphorylated (activates)
   Reference hsa04650+7305
- PLCG1: level 1 if sa1796 = 1; otherwise 0
   inputs: SYK (activates)
- TP53_phosphorylated_Nucleus: level 1 if sa695 = 1; otherwise 0
   inputs: TP53_phosphorylated_Cytoplasm (activates)
- RAC1,2: level 1 if (sa331 = 1 or sa725 = 1 or sa826 = 1 or csa44 = 1 or sa926 = 1 or csa53 = 1) and sa421 = 0 and sa904 = 0; otherwise 0
   inputs: NRAS (activates), VAV1,2_phosphorylated (activates), PTK2B_phosphorylated (activates), LY96/TLR2,4_complex (activates), RHOA (inhibits), PLXNB1 (inhibits), CTNND1 (activates), DOCK2/CRKL_complex (activates)
   Reference hsa04620+5879
- RASGRP3: level 1 if sa328 = 1; otherwise 0
   inputs: SOS1 (activates)
   Reference hsa04662+25780
- FLIP_rna: level 1 if csa80 = 1; otherwise 0
   inputs: NFKB/N_complex (activates)
- AKT2_phosphorylated: level 1 if (sa858 = 1 or sa1131 = 1 or sa954 = 1) and sa312 = 1 and sa314 = 0; otherwise 0
   inputs: AKT2 (activates), PP2A (inhibits), ILK (activates), cGAS (activates), PI3,4,5-P__3_simple_molecule (activates)
   Reference hsa04510+208 Reference hsa04151+208
- ARHGAP35_phosphorylated: level 1 if sa824 = 1; otherwise 0
   inputs: CSK (activates)
   Reference hsa04810+2909
- SOS1: level 1 if csa49 = 1 or csa39 = 1 or csa101 = 1; otherwise 0
   inputs: EGF/EGFR_complex (activates), FGF1/FGFR1_complex (activates), SHP2/GRB2_complex (activates)
   Reference hsa04012+6654
- cGAS: level 1 if sa1133 = 1; otherwise 0
   inputs: cGAS_rna (activates)
- DVL1_phosphorylated: level 1 if csa72 = 1 or csa73 = 1; otherwise 0
   inputs: WNT/FRIZZLED_complex (activates), FRIZZLED/LRP1,5,6/WNT_complex (activates)
- IL18: level 1 if sa1087 = 1; otherwise 0
   inputs: IL18_rna (activates)
   PMID 19225717
- JAK3: level 1 if (csa54 = 1 or csa63 = 1) and csa52 = 0; otherwise 0
   inputs: CXCR6/ARRB1_complex (activates), CXCR4/CXCL12_complex (activates), PVRL1,3/PTPRC_complex (inhibits)
   PMID 11994288
   Reference hsa04062+3717
- actived_H__2__O__2_simple_molecule: level 1 if sa1045 = 1 and csa57 = 1; otherwise 0
   inputs: H__2__O__2_simple_molecule (activates), NCF/CYBB/CYBA_complex (activates)
   Reference hsa04670+4689
- BCL2L11_rna: level 1 if sa685 = 1 and sa1671 = 1; otherwise 0
   inputs: FOXO1_phosphorylated (activates), FOXO3 (activates)
   Reference hsa04068+10018
- TRAF3IP2_empty: level 1 if sa174 = 1; otherwise 0
   inputs: TNFAIP3_rna (activates)
- TP53_phosphorylated_Cytoplasm: level 1 if sa1006 = 0; otherwise 0
   inputs: MDM2_phosphorylated (inhibits)
   Reference hsa04115+4193
- JAK1: level 1 if (csa66 = 1 or csa102 = 1 or csa67 = 1) and sa1712 = 0 and sa1108 = 0; otherwise 0
   inputs: IL6/IL6ST_complex (activates), SOCS3 (inhibits), PTPN6 (inhibits), IFNA1/IFNB1/IFNAR1/IFNAR2_complex (activates), IL6/IL6R_complex (activates)
   PMID 11673558
- CAMK2A: level 1 if sa1397 = 1; otherwise 0
   inputs: ca2+_ion (activates)
- PIK3R5_phosphorylated: level 1 if (sa308 = 1 or sa824 = 1 or csa49 = 1 or csa39 = 1 or sa845 = 1 or csa91 = 1 or sa757 = 1 or sa368 = 1 or sa735 = 1 or sa731 = 1 or sa331 = 1 or sa922 = 1 or csa42 = 1 or sa941 = 1 or sa1020 = 1 or sa299 = 1 or sa1707 = 1) and sa873 = 0; otherwise 0
   inputs: GAB1 (activates), CSK (activates), EGF/EGFR_complex (activates), FGF1/FGFR1_complex (activates), GNB1 (activates), KLRK1/HCST/MICB_complex (activates), JAK3 (activates), RAC1,2 (activates), ZAP70_phosphorylated (activates), CD19 (activates), NRAS (activates), CD28 (activates), PDGFA/PDGFRA_complex (activates), GAB2_phosphorylated (activates), GNAI3 (activates), LCK (inhibits), TRAF2 (activates), JAK1 (activates)
   PMID 9461588
   Reference hsa04012+23533
- BID: level 1 if sa95 = 1; otherwise 0
   inputs: CASP8 (activates)
- NFKBIA_phosphorylated: level 1 if csa77 = 1 and csa16 = 1 and sa1716 = 0; otherwise 0
   inputs: IKBA/NFKB1/RELA_complex (activates), IKK_complex (activates), COMMD1 (inhibits)
   Reference hsa04602+4792 Reference hsa04064+4790
- TNFRSF10A_rna: level 1 if sa1366 = 1; otherwise 0
   inputs: TP53_phosphorylated_Nucleus (activates)
- FOXO1_phosphorylated: level 1 if sa313 = 0; otherwise 0
   inputs: AKT2_phosphorylated (inhibits)
   Reference hsa04910+2308
- PTPN11_phosphorylated: level 1 if (csa39 = 1 or sa941 = 1) and sa1046 = 0; otherwise 0
   inputs: FGF1/FGFR1_complex (activates), GAB2_phosphorylated (activates), actived_H__2__O__2_simple_molecule (inhibits)
   Reference hsa04670+4689
- ZC3H12A: level 1 if sa1188 = 1; otherwise 0
   inputs: ZC3H12A_rna (activates)
- LTBP1: level 1 if sa937 = 0; otherwise 0
   inputs: COMP (inhibits)
   Reference hsa04350+4052
- MAP3K14_phosphorylated: level 1 if csa5 = 1 or sa1451 = 1; otherwise 0
   inputs: TAB1/TAB2/TAK1_complex (activates), MAP3K7_phosphorylated (activates)
   Reference hsa04621+257397 Reference hsa04010+9020